EC 1.18.1.2: ferredoxin-NADP+ reductase (BRENDA) (part 8 of 18)
Reaction: 2 reduced ferredoxin + NADP+ + H+ = 2 oxidized ferredoxin + NADPH

KM:
- Fpr showed high specificity for NADPH; Km value for NADPH is <5 microMol, whereas that for NADH is above 2 mM; Hydrogenobacter thermophilus [Ikeda 2009]
- Km value increases with pH; Arthrospira platensis, Spinacia oleracea, Phaseolus vulgaris, Trichormus variabilis, Anabaena sp., Paenibacillus polymyxa, Pisum sativum, Rattus norvegicus [Masaki 1979, Carrillo 1981, Ellefson 1979, Hirasawa 1990, Sancho 1988, Serrano 1986b, Zanetti 1981, Zanetti 1980b, Shin 1971, Yoch 1973, Zanetti 1984, Fisher 1985, Pueyo 1989, Martinez-Julvez 1998, Bowsher 1993, Hurley 1997, Serra 1993, Sagara Y.; Watanabe 1999, Martinez-Julvez 1996]
- Km value of different mutants; Anabaena sp. [Martinez-Julvez 1998]
- Michaelis-Menten kinetics; Bacillus subtilis [Seo 2015b]
- Michaelis-Menten kinetics, overview; Cryptosporidium parvum [Lei 2010]
- Michaelis-Menten pre-steady-state kinetics and steady-state kinetics showing formation of a charge-transfer complex (CTC-1) prior to the hydride transfer (HT), as well as conversion of CTC-1 into a second charge-transfer complex (CTC-2) concomitantly with the HT event. Thus, during catalysis nicotinamide and flavin reacting rings stack. Kinetic data also identify the HT itself as the rate-limiting step in the reduction of BoFPR by NADPH, as well as product release limiting the overall reaction; Brucella ovis [Perez-Amigot 2019]
- Stopped-flow pre-steady-state kinetics, overview; Anabaena sp. [Peregrina 2010]
- analysis of kinetic rate constants for the reaction of enzyme with NADP+/NADPH; Anabaena sp. [Tejero 2007]
- below 0.1 mM, oxidized ferredoxin with NADH, pH 7.0, 24°C; Bacillus subtilis [Seo 2004]
- detailed binding kinetics, detailed reaction kinetics, enzyme-substrate complex formation; Synechocystis sp. [Cassan 2005]
- enzyme covalently cross-linked to flavodoxin; Trichormus variabilis [Pueyo 1989]
- enzyme reacts slower with different mutants of ferredoxin than with wild type ferredoxin; Anabaena sp. [Hurley 1997]
- forward and reverse reactions follow different kinetic mechanism, overview; Cyanophora paradoxa, Chlamydomonas reinhardtii, Escherichia coli, Spinacia oleracea, Rhodobacter capsulatus, Azotobacter vinelandii, Anabaena sp., Leptospira interrogans [Ceccarelli 2004]
- gradual decrease in activity according to biphasic kinetics within 120 min; Spinacia oleracea [Grzyb 2003]
- increasing NH4Cl concentration enhances Km; Spinacia oleracea [Carrillo 1981]
- increasing light intensity reduces Km; Spinacia oleracea [Carrillo 1981]
- kinetic evidence for its bifurcating behavior of the enzyme, cofactor kinetics, overview; Thermotoga maritima [Demmer 2015]
- kinetics; Mycobacterium tuberculosis, Escherichia coli, Spinacia oleracea, Anabaena sp., Equisetum arvense, Chlamydomonas reinhardtii [Fischer 2002, Carrillo 2003, Teshima 2003, Decottignies 2003]
- kinetics, rapid thermal inactivation of reduced enzyme and drop of activity; Escherichia coli [Jarrett 2002]
- spectroscopic steady-state and dynamic kinetics of wild-type and mutant DELTAA266, DELTAA266Y, and A266Y enzymes, detailed overview; Rhodobacter capsulatus [Valle 2015]
- steady-state kinetics and dissociation constants of NADPH-enzyme complex, wild-type isozymes and recombinant chimera; Spinacia oleracea [Aliverti 2004]
- stopped flow kinetic analysis; Zea mays [Kimata-Ariga 2010]
- stopped-flow and laser flash kinetic measurements, steady-state kinetics, dissociation constants and reduction potentials of wild-type and mutant enzymes; Pisum sativum, Anabaena sp. [Nogues 2004]
- stopped-flow kinetics measurements, pH 8.0, 13°C, steady-state kinetics for wild-type and mutant enzymes dependent on ionic strength, overview; Anabaena sp. [Faro 2002]
- thermodynamics and kinetics, measurement of direct electron transfer by stopped-flow spectrophotometry; Escherichia coli [Wan 2002]
- 0.00027 mM for oxidized ferredoxin (recombinant mutant E139Q, pH 8.0, 25°C, ionic strength of 28 mM); Anabaena sp. [Faro 2002]
- 0.00045 mM for NADPH (recombinant enzyme, pH 8.2, 25°C, with Fe(CN)63-); Mycobacterium tuberculosis [Fischer 2002]
- 0.0005 mM for oxidized ferredoxin (recombinant mutant E139Q, pH 8.0, 25°C, ionic strength of 100 mM); Anabaena sp. [Faro 2002]
- 0.0008 mM for oxidized ferredoxin (Plasmodium falciparum ferredoxin PfFd is tested;using cytochrome c as electron acceptor); Plasmodium falciparum [Balconi 2009]
- 0.00083 mM for NADPH (for FprA in a cytochrome c assay, using Pseudomonas putida flavodoxin Fld as electron acceptor); Pseudomonas putida [Yeom 2009b]
- 0.00089 mM for NADPH (recombinant enzyme, pH 8.2, 25°C, with 2,6-dichlorophenolindophenol); Mycobacterium tuberculosis [Fischer 2002]
- 0.0009 mM for oxidized ferredoxin (mutant lacking the beta-hairpin, pH 8.0, 30°C); Pisum sativum [Musumeci 2011]
- 0.0009 mM for oxidized ferredoxin (mutant with additional tryptophan residue at the C-terminus, pH 8.0, 30°C); Pisum sativum [Musumeci 2011]
- 0.0009 mM for oxidized ferredoxin (recombinant mutant E139Q, pH 8.0, 25°C, ionic strength of 200 mM); Anabaena sp. [Faro 2002]
- 0.00094 mM for NADPH; Sus scrofa [Gnanaiah 1986]
- 0.0011 mM for NADPH (in a quinone-dependent cytochrome c reduction assay); Arthrospira platensis, Cyanidium caldarium [Morsy 2008]
- 0.00111 mM for NADPH (for FprB in a cytochrome c assay, using Pseudomonas putida [4Fe-4S]-ferredoxin FdxA as electron acceptor); Pseudomonas putida [Yeom 2009b]
- 0.00112 mM for NADH (for FprB in a cytochrome c assay, using Pseudomonas putida [4Fe-4S]-ferredoxin FdxA as electron acceptor); Pseudomonas putida [Yeom 2009b]
- 0.0012 mM for NADPH (wild-type, 30°C, pH 8.0); Pisum sativum [Catalano-Dupuy 2006]
- 0.0012 mM for reduced ferredoxin; Raphanus sativus [Morigasaki 1990]
- 0.0014 mM for oxidized ferredoxin (wild-type, pH 8.0, 30°C); Escherichia coli [Musumeci 2011]
- 0.0016 mM for NADPH (with 2,6-dichlorophenolindophenol as cosubstrate, at pH 7.0 and 25°C); Arabidopsis thaliana [Koskela 2018]
- 0.0017 mM for oxidized ferredoxin II (wild-type cofactor, pH 7.5, 25°C); Equisetum arvense [Teshima 2003]
- 0.0018 mM for NADPH (in the presence of 0.15 mM Fe(III)-EDTA, in 50 mM sodium phosphate (pH 7.0), at 25°C); Escherichia coli [Takeda 2010]
- 0.0018 mM for oxidized ferredoxin (mutant with an insertion of the iloop of Pisum sativum enzyme, pH 8.0, 30°C); Escherichia coli [Musumeci 2011]
- 0.00181 mM for NADPH (for FprB in a cytochrome c assay, using Pseudomonas putida flavodoxin Fld as electron acceptor); Pseudomonas putida [Yeom 2009b]
- 0.0019 mM for NADPH (pH 7.0, 25°C, recombinant mutant Y50S); Bacillus subtilis [Seo 2015b]
- 0.00191 mM for NADPH (for FprA in a cytochrome c assay, using Pseudomonas putida [2Fe-2S]-ferredoxin FdA as electron acceptor); Pseudomonas putida [Yeom 2009b]
- 0.00191 mM for NADPH (for FprA in a cytochrome c assay, using Pseudomonas putida [4Fe-4S]-ferredoxin FdxA as electron acceptor); Pseudomonas putida [Yeom 2009b]
- 0.00205 mM for ferricytochrome c (mutant bearing a lysine to glutamine mutation in the first lysine residue of the KISKK domain, pH 7.5, temperature not specified in the publication); Triticum aestivum [Bowsher 2011]
- 0.0022 mM for oxidized ferredoxin (wild-type, pH 8.0, 30°C); Pisum sativum [Musumeci 2011]
- 0.0022 mM for reduced ferredoxin (at pH 7.5 and 20°C); Zea mays [Kinoshita 2015]
- 0.0022 mM for reduced ferredoxin (at pH 7.5 and 25°C); Zea mays [Kinoshita 2015]
- 0.0023 mM for reduced ferredoxin (at pH 7.5 and 15°C); Zea mays [Kinoshita 2015]
- 0.00235 mM for NADH (for FprB with FMN as cofactor, using Fe(III)-citrate as electron acceptor); Pseudomonas putida [Yeom 2009a]
- 0.0024 mM for NADPH (mutant DELTAW248, pH 8.0, 30°C); Escherichia coli [Musumeci 2011]
- 0.0024 mM for NADPH (mutant bearing an artificial metal binding site of nine amino acids at the C-terminus, absence of Zn2+, 30°C, pH 8.0); Pisum sativum [Catalano-Dupuy 2006]
- 0.0024 mM for reduced ferredoxin (at pH 7.5 and 30°C); Zea mays [Kinoshita 2015]
- 0.00245 mM for NADPH (for FprA in a flavin free assay, using K3Fe(CN)6 as electron acceptor); Pseudomonas putida [Yeom 2009b]
- 0.0025 mM for oxidized ferredoxin (recombinant mutant E139K, pH 8.0, 25°C, ionic strength of 100 mM); Anabaena sp. [Faro 2002]
- 0.0025 mM for reduced ferredoxin I (pH 7.0, 15°C, wild-type root isozyme); Spinacia oleracea [Aliverti 2004]
- 0.0026 mM for NADPH (mutant bearing an artificial metal binding site of nine amino acids at the C-terminus, presence of Zn2+, 30°C, pH 8.0); Pisum sativum [Catalano-Dupuy 2006]
- 0.0026 mM for reduced ferredoxin (native enzyme, pH 8.0, 30°C); Chlamydomonas reinhardtii [Decottignies 2003]
- 0.0026 mM for reduced ferredoxin I (pH 7.0, 15°C, wild-type leaf isozyme); Spinacia oleracea [Aliverti 2004]
- 0.00263 mM for NADPH (for FprB in a cytochrome c assay, using Pseudomonas putida [2Fe-2S]-ferredoxin FdA as electron acceptor); Pseudomonas putida [Yeom 2009b]
- 0.0027 mM for reduced ferredoxin I (pH 7.0, 15°C, recombinant chimeric enzyme); Spinacia oleracea [Aliverti 2004]
- 0.00273 mM for NADH (for FprA with FMN as cofactor, using Fe(III)-citrate as electron acceptor); Pseudomonas putida [Yeom 2009a]
- 0.0028 mM for reduced ferredoxin (mutant lacking amino acids 81 to 118, pH 8.2, 25°C); Toxoplasma gondii [Pandini 2006]
- 0.00298 mM for NADH (for FprB in a cytochrome c assay, using Pseudomonas putida [2Fe-2S]-ferredoxin FdA as electron acceptor); Pseudomonas putida [Yeom 2009b]
- 0.003 mM for NADH (mutant with an insertion of the iloop of Pisum sativum enzyme plus deletion of residue W248, pH 8.0, 30°C); Escherichia coli [Musumeci 2011]
- 0.003 mM for NADPH (mutant with an insertion of the iloop of Pisum sativum enzyme plus deletion of residue W248, pH 8.0, 30°C); Escherichia coli [Musumeci 2011]
- 0.0031 mM for NADPH (in presence of Cd2+); Spinacia oleracea [Grzyb 2004]
- 0.00312 mM for ferricytochrome c (wild-type, pH 7.5, temperature not specified in the publication); Triticum aestivum [Bowsher 2011]
- 0.00326 mM for NADPH (for FprB in a flavin free assay, using K3Fe(CN)6 as electron acceptor); Pseudomonas putida [Yeom 2009b]
- 0.00338 mM for NADH (for FprB in a flavin free assay, using Fe(III)-citrate as electron acceptor); Pseudomonas putida [Yeom 2009a]
- 0.0034 mM for NADPH (recombinant mutant E139Q, diaphorase activity with 2,6-dichlorophenolindophenol, pH 8.0, 25°C, ionic strength of 28 mM); Anabaena sp. [Faro 2002]
- 0.0035 mM for ferricytochrome c (mutant bearing a lysine to glutamine mutation in the second lysine residue of the KISKK domain, pH 7.5, temperature not specified in the publication); Triticum aestivum [Bowsher 2011]
- 0.0035 mM for oxidized ferredoxin (recombinant mutant E139K, pH 8.0, 25°C, ionic strength of 200 mM); Anabaena sp. [Faro 2002]
- 0.0036 mM for NADPH (mutant with an insertion of the iloop of Pisum sativum enzyme, pH 8.0, 30°C); Escherichia coli [Musumeci 2011]
- 0.00364 mM for Fe(III)-EDTA (in the presence of 0.15 mM Fe(III)-EDTA, in the presence of 0.15 mM FAD, in 50 mM sodium phosphate (pH 7.0), at 25°C); Escherichia coli [Takeda 2010]
- 0.0037 mM for NADH (mutant lacking the beta-hairpin, pH 8.0, 30°C); Pisum sativum [Musumeci 2011]
- 0.0037 mM for NADPH (pH 7.4, 25°C, recombinant enzyme); Brucella ovis [Perez-Amigot 2019]
- 0.0037 mM for NADPH (pH 7.4, temperature not specified in the publication, recombinant enzyme); Cryptosporidium parvum [Lei 2010]
- 0.0038 mM for reduced ferredoxin (enzyme II); Arthrospira platensis [Masaki 1979]
- 0.00397 mM for NADPH (for FprB in a flavin free assay, using 2,6-dichlorophenolindophenol as electron acceptor); Pseudomonas putida [Yeom 2009b]
- 0.004 mM for NADPH (in a ferredoxin-dependent cytochrome c reduction assay); Arthrospira platensis, Cyanidium caldarium [Morsy 2008]
- 0.004 mM for NADPH (pH 7.0, 25°C, recombinant mutant Y50W); Bacillus subtilis [Seo 2015b]
- 0.0041 mM for NADPH (mutant T155G/A160T/L263P/Y303S, called PP3CT); Anabaena sp. [Peregrina 2009]
- 0.0043 mM for NADPH (pH 7.0, 25°C, recombinant mutant Y50G); Bacillus subtilis [Seo 2015b]
- 0.0043 mM for oxidized ferredoxin (recombinant mutant E139K, pH 8.0, 25°C, ionic strength of 28 mM); Anabaena sp. [Faro 2002]
- 0.0043 mM for reduced ferredoxin (enzyme I); Arthrospira platensis [Masaki 1979]
- 0.0045-0.0046 mM for reduced ferredoxin (ferredoxin-dependent cytochrome c reductase activity); Anabaena cylindrica [Rowell 1981]
- 0.00457 mM for NADPH (for FprA in a flavin free assay, using Fe(III)-EDTA as electron acceptor); Pseudomonas putida [Yeom 2009a]
- 0.00459 mM for NADPH (for FprA in a flavin free assay, using Fe(III)-citrate as electron acceptor); Pseudomonas putida [Yeom 2009a]
- 0.00464 mM for NADH (for FprB in a flavin free assay, using K3Fe(CN)6 as electron acceptor); Pseudomonas putida [Yeom 2009b]
- 0.0047 mM for NADPH (recombinant mutant E139D, diaphorase activity with 2,6-dichlorophenolindophenol, pH 8.0, 25°C, ionic strength of 28 mM); Anabaena sp. [Faro 2002]
- 0.00479 mM for NADPH (for FprA in a flavin free assay, using 2,6-dichlorophenolindophenol as electron acceptor); Pseudomonas putida [Yeom 2009b]
- 0.005 mM for NADPH; Trichormus variabilis [Scherer 1988]
- 0.005 mM for reduced ferredoxin; Pisum sativum [Bowsher 1993]
- 0.0053 mM for oxidized ferredoxin II mutant D64N (pH 7.5, 25°C); Equisetum arvense [Teshima 2003]
- 0.0055 mM for NADPH (using cytochrome c as electron acceptor); Plasmodium falciparum [Balconi 2009]
- 0.0058 mM for NADPH; Spinacia oleracea [Grzyb 2004]
- 0.0058 mM for NADPH (recombinant mutant E139K, diaphorase activity with 2,6-dichlorophenolindophenol, pH 8.0, 25°C, ionic strength of 28 mM); Anabaena sp. [Faro 2002]
- 0.0058 mM for reduced ferredoxin (pH 8.0, 13°C, mutant Y308F); Pisum sativum [Nogues 2004]
- 0.00587 mM for NADPH (for FprB in a flavin free assay, using Fe(III)-citrate as electron acceptor); Pseudomonas putida [Yeom 2009a]
- 0.0059 mM for NADH (mutant with additional tryptophan residue at the C-terminus, pH 8.0, 30°C); Pisum sativum [Musumeci 2011]
- 0.006 mM for NADPH (recombinant wild-type enzyme, diaphorase activity with 2,6-dichlorophenolindophenol, pH 8.0, 25°C, ionic strength of 28 mM); Anabaena sp. [Faro 2002]
- 0.006 mM for NADPH (wild type enzyme of Anabaena sp.); Anabaena sp. [Peregrina 2009]
- 0.00615 mM for NADPH (for FprA in a cytochrome c assay, using Pseudomonas putida [2Fe-2S]-ferredoxin FdB as electron acceptor); Pseudomonas putida [Yeom 2009b]
- 0.00616 mM for NADH (for FprB with FAD as cofactor, using Fe(III)-citrate as electron acceptor); Pseudomonas putida [Yeom 2009a]
- 0.0062 mM for oxidized ferredoxin (mutant DELTAW248, pH 8.0, 30°C); Escherichia coli [Musumeci 2011]
- 0.00625 mM for NADPH (for FprA with FMN as cofactor, using Fe(III)-citrate as electron acceptor); Pseudomonas putida [Yeom 2009a]
- 0.00636 mM for NADPH (for FprA with FAD as cofactor, using Fe(III)-citrate as electron acceptor); Pseudomonas putida [Yeom 2009a]
- 0.0065 mM for NADH (for FprB with FMN as cofactor, using Fe(III)-EDTA as electron acceptor); Pseudomonas putida [Yeom 2009a]
- 0.0065 mM for NADH (mutant DELTAW248, pH 8.0, 30°C); Escherichia coli [Musumeci 2011]
- 0.0065 mM for reduced ferredoxin (pH 8.0, 13°C, wild-type enzyme); Pisum sativum [Nogues 2004]
- 0.0066 mM for NADPH (with oxidized 2,6-dichlorophenolindophenol as cosubstrate, at pH 8.0 and 25°C); Xanthomonas citri pv. citri [Martinez-Julvez 2018]
- 0.0066 mM for oxidized Fdx2 (pH 7.5, 25°C); Chlamydomonas reinhardtii [Terauchi 2009]
- 0.0066 mM for reduced ferredoxin (recombinant enzyme, pH 8.0, 30°C); Chlamydomonas reinhardtii [Decottignies 2003]
- 0.00666 mM for NADPH (for FprA with FMN as cofactor, using Fe(III)-EDTA as electron acceptor); Pseudomonas putida [Yeom 2009a]
- 0.00686 mM for NADPH (for FprB in a cytochrome c assay, using Pseudomonas putida [2Fe-2S]-ferredoxin FdB as electron acceptor); Pseudomonas putida [Yeom 2009b]
- 0.007 mM for NADH (for FprB in a flavin free assay, using Fe(III)-EDTA as electron acceptor); Pseudomonas putida [Yeom 2009a]
- 0.007 mM for NADPH (native enzyme, pH 8.0, 30°C); Chlamydomonas reinhardtii [Decottignies 2003]
- 0.00717 mM for NADH (for FprB in a flavin free assay, using 2,6-dichlorophenolindophenol as electron acceptor); Pseudomonas putida [Yeom 2009b]
- 0.00722 mM for NADP+; Spinacia oleracea [Shin 1971]
- 0.0074 mM for NADPH (pH 7.0, 15°C, recombinant chimeric enzyme, diaphorase activity); Spinacia oleracea [Aliverti 2004]
- 0.0074 mM for reduced ferricyanide (at pH 8.7 and 22°C); Synechocystis sp. [Szczepaniak 2013]
- 0.00751 mM for NADPH (for FprA with FAD as cofactor, using Fe(III)-EDTA as electron acceptor); Pseudomonas putida [Yeom 2009a]
- 0.0076 mM for oxidized ferredoxin (mutant with an insertion of the iloop of Pisum sativum enzyme plus deletion of residue W248, pH 8.0, 30°C); Escherichia coli [Musumeci 2011]
- 0.00802 mM for NADH (for FprB in a cytochrome c assay, using Pseudomonas putida [2Fe-2S]-ferredoxin FdB as electron acceptor); Pseudomonas putida [Yeom 2009b]
- 0.00822 mM for NADH (for FprB in a cytochrome c assay, using Pseudomonas putida flavodoxin Fld as electron acceptor); Pseudomonas putida [Yeom 2009b]
- 0.0083 mM for NADPH (wild-type, pH 8.0, 30°C); Escherichia coli [Musumeci 2011]
- 0.00866 mM for NADH (for FprA with FMN as cofactor, using Fe(III)-EDTA as electron acceptor); Pseudomonas putida [Yeom 2009a]
- 0.009 mM for NADPH (mutant Del267-272, substrate 2,6-dichlorophenolindophenol, pH 7.2, 25°C); Rhodobacter capsulatus [Bortolotti 2014]
- 0.009 mM for reduced ferredoxin (pH 8.0, 13°C, mutant Y308S); Pisum sativum [Nogues 2004]
- 0.0092 mM for NADPH; Raphanus sativus [Morigasaki 1990]
- 0.00933 mM for NADH (for FprA in a cytochrome c assay, using Pseudomonas putida [4Fe-4S]-ferredoxin FdxA as electron acceptor); Pseudomonas putida [Yeom 2009b]
- 0.0094 mM for NADPH (pH 8.2, temperature not specified in the publication, recombinant enzyme); Cryptosporidium parvum [Lei 2010]
- 0.00943 mM for NADH (for FprA in a cytochrome c assay, using Pseudomonas putida [2Fe-2S]-ferredoxin FdB as electron acceptor); Pseudomonas putida [Yeom 2009b]
- 0.00999 mM for ferricytochrome c (mutant bearing an N-terminal region with the full wheat KISKK domain, pH 7.5, temperature not specified in the publication); Triticum aestivum [Bowsher 2011]
- 0.01 mM for NADPH (INT as electron acceptor); Zea mays [Aliverti 2001]
- 0.01 mM for NADPH (using K3Fe(CN)6 as electron acceptor); Plasmodium falciparum [Balconi 2009]
- 0.01-0.016 mM for reduced 2,6-dichlorophenolindophenol (NADPH-2,6-dichlorophenol-indophenol diaphorase activity); Anabaena cylindrica [Rowell 1981]
- 0.0103 mM for ferricytochrome c (mutant bearing a truncated N-terminal domain beginning after the KISKK domain, pH 7.5, temperature not specified in the publication); Triticum aestivum [Bowsher 2011]
- 0.0104 mM for ferricytochrome c (mutant bearing lysine to glutamine mutations in the second and third lysine residues of the KISKK domain, pH 7.5, temperature not specified in the publication); Triticum aestivum [Bowsher 2011]
- 0.01063 mM for NADH (for FprA in a flavin free assay, using K3Fe(CN)6 as electron acceptor); Pseudomonas putida [Yeom 2009b]
- 0.0108 mM for NADPH (pH 8.0, temperature not specified in the publication); Xanthomonas axonopodis [Tondo 2011]
- 0.011 mM for NADPH (in a 2,6-dichlorophenolindophenol reduction assay); Arthrospira platensis [Morsy 2008]
- 0.011 mM for reduced ferredoxin (pH 8.0, 13°C, wild-type enzyme); Anabaena sp. [Nogues 2004]
- 0.011-0.035 mM for NADPH (ferredoxin-dependent cytochrome c reductase activity); Anabaena cylindrica [Rowell 1981]
- 0.01103 mM for ferricytochrome c (mutant with an extended N-terminal region to include the EAxxPA motif of maize, pH 7.5, temperature not specified in the publication); Triticum aestivum [Bowsher 2011]
- 0.0114 mM for oxidized ferredoxin I (wild-type cofactor, pH 7.5, 25°C); Equisetum arvense [Teshima 2003]
- 0.0115 mM for oxidized ferredoxin II mutant Q39R/S28E (pH 7.5, 25°C); Equisetum arvense [Teshima 2003]
- 0.01163 mM for NADH (for FprA in a cytochrome c assay, using Pseudomonas putida flavodoxin Fld as electron acceptor); Pseudomonas putida [Yeom 2009b]
- 0.01177 mM for NADPH (for FprB with FAD as cofactor, using Fe(III)-citrate as electron acceptor); Pseudomonas putida [Yeom 2009a]
- 0.0119 mM for dibromothymoquinone; Spinacia oleracea [Grzyb 2004]
- 0.012 mM for Ferredoxin (pH 8.0, 25°C); Escherichia coli [Wan 2002]
- 0.012 mM for NADPH (K3Fe(CN)6 as electron acceptor); Zea mays [Aliverti 2001]
- 0.012 mM for NADPH (mutant T155G/A160T/L263P, called PP3); Anabaena sp. [Peregrina 2009]
- 0.012 mM for NADPH (pH 7.0, 15°C, wild-type root isozyme, diaphorase activity); Spinacia oleracea [Aliverti 2004]
- 0.012 mM for reduced ferredoxin (pH 8.0, 25°C); Escherichia coli [Wan 2002]
- 0.01238 mM for NADH (for FprA with FAD as cofactor, using Fe(III)-citrate as electron acceptor); Pseudomonas putida [Yeom 2009a]
- 0.0125 mM for NADPH (enzyme in PBS, with oxidized 2,6-dichlorophenolindophenol as cosubstrate, at pH 8.0, temperature not specified in the publication); Agarophyton chilense [Vorphal 2017]
- 0.0129 mM for NADH (for FprB with FAD as cofactor, using Fe(III)-EDTA as electron acceptor); Pseudomonas putida [Yeom 2009a]
- 0.01319 mM for NADPH (for FprB with FMN as cofactor, using Fe(III)-citrate as electron acceptor); Pseudomonas putida [Yeom 2009a]
- 0.0132 mM for dibromothymoquinone (in presence of Cd2+); Spinacia oleracea [Grzyb 2004]
- 0.0142 mM for NADPH (with 2 mM ferricyanide in 20 mM HEPES-NaOH buffer, at pH 7.0 and 25°C); Chlorobaculum tepidum [Seo 2018]
- 0.01424 mM for NADPH (for FprB with FAD as cofactor, using Fe(III)-EDTA as electron acceptor); Pseudomonas putida [Yeom 2009a]
- 0.0143 mM for NADH (wild-type, pH 8.0, 30°C); Pisum sativum [Musumeci 2011]
- 0.0147 mM for NADPH (mutant lacking the beta-hairpin, pH 8.0, 30°C); Pisum sativum [Musumeci 2011]
- 0.015 mM for Fe(CN)63- (recombinant enzyme, pH 8.2, 25°C, with NADH); Mycobacterium tuberculosis [Fischer 2002]
- 0.015 mM for NADPH (wild-type, pH 9.0, 25°C); Toxoplasma gondii [Pandini 2006]
- 0.0153 mM for NADPH (wild-type, pH 8.0, 30°C); Pisum sativum [Musumeci 2011]

References:
[Masaki 1979] Masaki, R.; Wada, K.; Matsubara, H. Isolation and characterization of two ferredoxin-NADP+ reductases from Spirulina platensis (1979), J. Biochem., 86, 951-962.
[Scherer 1988] Scherer, S.; Alpes, I.; Sadowski, H.; B๖ger, P. Ferredoxin-NADP+ oxidoreductase is the respiratory NADPH dehydrogenase of the cyanobacterium Anabaena variabilis (1988), Arch. Biochem. Biophys., 267, 228-235.
[Rowell 1981] Rowell, P.; Diez, J.; Apte, S.K.; Stewart, W.D.P. Molecular heterogeneity of ferredoxin:NADP+ oxidoreductase from the cyanobacterium Anabaena cylindrica (1981), Biochim. Biophys. Acta, 657, 507-516.
[Carrillo 1981] Carrillo, N.; Lucero, H.A.; Vallejos, R.H. Light modulation of chloroplast membrane-bound ferredoxin-NADP+ oxidoreductase (1981), J. Biol. Chem., 256, 1058-1059.
[Ellefson 1979] Ellefson, W.L.; Krogmann, D.W. Studies of the multiple forms of ferredoxin-NADP oxidoreductase from spinach (1979), Arch. Biochem. Biophys., 194, 593-599.
[Morigasaki 1990] Morigasaki, S.; Takata, K.; Suzuki, T.; Wada, K. Purification and characterization of a ferredoxin-NADP+ oxidoreductase-like enzyme from radish root tissues (1990), Plant Physiol., 93, 896-901.
[Hirasawa 1990] Hirasawa, M.; Chang, K.T.; Knaff, D.B. Characterization of a ferredoxin:NADP+ oxidoreductase from a nonphotosynthetic plant tissue (1990), Arch. Biochem. Biophys., 276, 251-258.
[Sancho 1988] Sancho, J.; Peleato, M.L.; Gomez-Moreno, C.; Edmondson, D.E. Purification and properties of ferredoxin-NADP+ oxidoreductase from the nitrogen-fixing cyanobacteria Anabaena variabilis (1988), Arch. Biochem. Biophys., 260, 200-207.
[Gnanaiah 1986] Gnanaiah, W.; Omdahl, J.L. Isolation and characterization of pig kidney mitochondrial ferredoxin:NADP+ oxidoreductase (1986), J. Biol. Chem., 261, 12649-12654.
[Serrano 1986b] Serrano, A. Characterization of cyanobacterial ferredoxin-NADP+ oxidoreductase molecular heterogeneity using chromatofocusing (1986), Anal. Biochem., 154, 441-448.
[Zanetti 1981] Zanetti, G. The reduction of iodonitrotetrazolium chloride by ferredoxin-NADP+ reductase: a new tool for the characterization of the spinach chloroplast flavoprotein (1981), Plant Sci. Lett., 23, 55-61.
[Zanetti 1980b] Zanetti, G.; Curti, B. Ferredoxin-NADP+ oxidoreductase (1980), Methods Enzymol., 69, 250-255.
[Shin 1971] Shin, M. Ferredoxin-NADP reductase from spinach (1971), Methods Enzymol., 23, 440-447.
[Yoch 1973] Yoch, D.C. Purification and characterization of ferredoxin-nicotinamide adenine dinucleotide phosphate reductase from a nitrogen-fixing bacterium (1973), J. Bacteriol., 116, 384-391.
[Zanetti 1984] Zanetti, G.; Aliverti, A.; Curti, B. A cross-linked complex eetween ferredoxin and ferredoxin-NADP+ reductase (1984), J. Biol. Chem., 259, 6153-6157.
[Fisher 1985] Fisher, J.; Abdella, B.R.J.; McLane, K.E. Anthracycline antibiotic reduction by spinach ferredoxin-NADP+ reductase and ferredoxin (1985), Biochemistry, 24, 3562-3571.
[Pueyo 1989] Pueyo, J.J.; Sancho, J.; Edmondson, D.E.; Gomez-Moreno, C. Preparation and properties of a cross-linked complex between ferredoxin-NADP+ reductase and flavodoxin (1989), Eur. J. Biochem., 183, 539-544.
[Aliverti 2001] Aliverti, A.; Faber, R.; Finnerty, C.M.; Ferioli, C.; Pandini, V.; Negri, A.; Karplus, P.A.; Zanetti, G. Biochemical and crystallographic characterization of ferredoxin-NADP+ reductase from nonphotosynthetic tissues (2001), Biochemistry, 40, 14501-14508.
[Martinez-Julvez 1998] Martinez-Julvez, M.; Hermoso, J.; Hurley, J.K.; Mayoral, T.; Sanz-Aparicio,J.; Tollin, G.; Gomez-Moreno,C.; Medina M. Role of Arg100 and Arg 264 from Anabaena PCC 7119 ferredoxin-NADP+ reductase for optimal NADP+ binding and electron transfer (1998), Biochemistry, 37, 17680-17691.
[Bowsher 1993] Bowsher, C.G.; Dunbar, B.; Emes, M.J. The purification and properties of ferredoxin-NADP+ oxidoreductase from roots of Pisum sativum L. (1993), Protein Expr. Purif., 4, 512-518.
[Hurley 1997] Hurley, J.K.; Weber-Main, A.M.; Stankovich, M.T.; Benning, M.M.; Thoden, J.B.; Vanhooke,J.L.; Holden H.M.; Chi Y.K.; Xia, B.; Cheng, H.; Markley,J.L.; Martinez-Julvez, M.; Gomez-Moreno, C.; Schmeits J.L.; Tollin, G. Structure-function relationships in Anabaena ferredoxin: correlations between x-ray crystals structures, reduction potentials, and rate constants of electron transfer to ferredoxin-NADP+ reductase for specific ferredoxin mutants (1997), Biochemistry, 36, 11100-11117.
[Serra 1993] Serra, E.C.; Carillo, N.; Krapp, A.R.; Ceccarelli, E.A. One step purification of plant ferredoxin-NADP+ oxidoreductase expressed in Escherichia coli as fusion with glutathione S-transferase (1993), Protein Expr. Purif., 4, 539-546.
[Sagara Y.; Watanabe 1999] Sagara Y.; Watanabe, Y.; Kodama, H.; Aramaki, H. cDNA cloning, overproduction and characterization of rat adrenodoxin reductase (1999), Biochim. Biophys. Acta, 1434, 284-295.
[Martinez-Julvez 1996] Martinez-Julvez, M.; Hurley, J.K.; Tollin, G.; Gomez-Moreno, C.; Fillat M.F. Overexpression in E. coli of the complete petH gene product from Anabaena: purification and properties of a 49 kDa ferredoxin-NADP+ reductase (1996), Biochim. Biophys. Acta, 1297, 200-206.
[Wan 2002] Wan, J.T.; Jarrett, J.T. Electron acceptor specificity of ferredoxin (flavodoxin):NADP+ oxidoreductase from Escherichia coli (2002), Arch. Biochem. Biophys., 406, 116-126.
[Seo 2004] Seo, D.; Kamino, K.; Inoue, K.; Sakurai, H. Purification and characterization of ferredoxin-NADP+ reductase encoded by Bacillus subtilis yumC (2004), Arch. Microbiol., 182, 80-89.
[Nogues 2004] Nogues, I.; Tejero, J.; Hurley, J.K.; Paladini, D.; Frago, S.; Tollin, G.; Mayhew, S.G.; Gomez-Moreno, C.; Ceccarelli, E.A.; Carrillo, N.; Medina, M. Role of the C-terminal tyrosine of ferredoxin-nicotinamide adenine dinucleotide phosphate reductase in the electron transfer processes with its protein partners ferredoxin and flavodoxin (2004), Biochemistry, 43, 6127-6137.
[Aliverti 2004] Aliverti, A.; Pandini, V.; Zanetti, G. Domain exchange between isoforms of ferredoxin-NADP+ reductase produces a functional enzyme (2004), Biochim. Biophys. Acta, 1696, 93-101.
[Ceccarelli 2004] Ceccarelli, E.A.; Arakaki, A.K.; Cortez, N.; Carrillo, N. Functional plasticity and catalytic efficiency in plant and bacterial ferredoxin-NADP(H) reductases (2004), Biochim. Biophys. Acta, 1698, 155-165.
[Fischer 2002] Fischer, F.; Raimondi, D.; Aliverti, A.; Zanetti, G. Mycobacterium tuberculosis FprA, a novel bacterial NADPH-ferredoxin reductase (2002), Eur. J. Biochem., 269, 3005-3013.
[Faro 2002] Faro, M.; Frago, S.; Mayoral, T.; Hermoso, J.A.; Sanz-Aparicio, J.; Gomez-Moreno, C.; Medina, M. Probing the role of glutamic acid 139 of Anabaena ferredoxin-NADP+ reductase in the interaction with substrates (2002), Eur. J. Biochem., 269, 4938-4947.
[Carrillo 2003] Carrillo, N.; Ceccarelli, E.A. Open questions in ferredoxin-NADP+ reductase catalytic mechanism (2003), Eur. J. Biochem., 270, 1900-1915.
[Jarrett 2002] Jarrett, J.T.; Wan, J.T. Thermal inactivation of reduced ferredoxin (flavodoxin):NADP+ oxidoreductase from Escherichia coli (2002), FEBS Lett., 529, 237-242.
[Teshima 2003] Teshima, K.; Fujita, S.; Hirose, S.; Nishiyama, D.; Kurisu, G.; Kusunoki, M.; Kimata-Ariga, Y.; Hase, T. A ferredoxin Arg-Glu pair important for efficient electron transfer between ferredoxin and ferredoxin-NADP(+) reductase (2003), FEBS Lett., 546, 189-194.
[Cassan 2005] Cassan, N.; Lagoutte, B.; Setif, P. Ferredoxin-NADP+ reductase. Kinetics of electron transfer, transient intermediates, and catalytic activities studied by flash-absorption spectroscopy with isolated photosystem I and ferredoxin (2005), J. Biol. Chem., 280, 25960-25972.
[Grzyb 2004] Grzyb, J.; Waloszek, A.; Latowski, D.; Wieckowski, S. Effect of cadmium on ferredoxin:NADP+ oxidoreductase activity (2004), J. Inorg. Biochem., 98, 1338-1346.
[Grzyb 2003] Grzyb, J.; Bojko, M.; Wieckowski, S. Effects of amino and thiol group reagents on the ferredoxin:NADP+ oxidoreductase catalysed reduction of dibromothymoquinone (2003), Photosynthetica, 41, 627-630.
[Decottignies 2003] Decottignies, P.; Flesch, V.; Gerard-Hirne, C.; Le Marechal, P. Role of positively charged residues in Chlamydomonas reinhardtii ferredoxin-NADP+-reductase (2003), Plant Physiol. Biochem., 41, 637-642.
[Tejero 2007] Tejero, J.; Peregrina, J.R.; Martinez-Julvez, M.; Gutierrez, A.; Gomez-Moreno, C.; Scrutton, N.S.; Medina, M. Catalytic mechanism of hydride transfer between NADP+/H and ferredoxin-NADP+ reductase from Anabaena PCC 7119 (2007), Arch. Biochem. Biophys., 459, 79-90.
[Catalano-Dupuy 2006] Catalano-Dupuy, D.L.; Orecchia, M.; Rial, D.V.; Ceccarelli, E.A. Reduction of the pea ferredoxin-NADP(H) reductase catalytic efficiency by the structuring of a carboxyl-terminal artificial metal binding site (2006), Biochemistry, 45, 13899-13909.
[Pandini 2006] Pandini, V.; Caprini, G.; Tedeschi, G.; Seeber, F.; Zanetti, G.; Aliverti, A. Roles of the species-specific subdomain and the N-terminal peptide of Toxoplasma gondii ferredoxin-NADP+ reductase in ferredoxin binding (2006), Biochemistry, 45, 3563-3571.
[Peregrina 2009] Peregrina, J.R.; Herguedas, B.; Hermoso, J.A.; Martinez-Julvez, M.; Medina, M. Protein motifs involved in coenzyme interaction and enzymatic efficiency in anabaena ferredoxin-NADP+ reductase (2009), Biochemistry, 48, 3109-3119.
[Balconi 2009] Balconi, E.; Pennati, A.; Crobu, D.; Pandini, V.; Cerutti, R.; Zanetti, G.; Aliverti, A. The ferredoxin-NADP+ reductase/ferredoxin electron transfer system of Plasmodium falciparum (2009), FEBS J., 276, 3825-3836.
[Ikeda 2009] Ikeda, T.; Nakamura, M.; Arai, H.; Ishii, M.; Igarashi, Y. Ferredoxin-NADP reductase from the thermophilic hydrogen-oxidizing bacterium, Hydrogenobacter thermophilus TK-6 (2009), FEMS Microbiol. Lett., 297, 124-130.
[Yeom 2009a] Yeom, J.; Jeon, C.O.; Madsen, E.L.; Park, W. Ferredoxin-NADP+ reductase from Pseudomonas putida functions as a ferric reductase (2009), J. Bacteriol., 191, 1472-1479.
[Yeom 2009b] Yeom, J.; Jeon, C.O.; Madsen, E.L.; Park, W. In vitro and in vivo interactions of ferredoxin-NADP+ reductases in Pseudomonas putida (2009), J. Biochem., 145, 481-491.
[Morsy 2008] Morsy, F.; Nakajima, M.; Yoshida, T.; Fujiwara, T.; Sakamoto, T.; Wada, K. Subcellular localization of ferredoxin-NADP+ oxidoreductase in phycobilisome retaining oxygenic photosysnthetic organisms (2008), Photosynth. Res., 95, 73-85.
[Kimata-Ariga 2010] Kimata-Ariga, Y.; Sakakibara, Y.; Ikegami, T.; Hase, T. Electron transfer of site-specifically cross-linked complexes between ferredoxin and ferredoxin-NADP+ reductase (2010), Biochemistry, 49, 10013-10023.
[Peregrina 2010] Peregrina, J.R.; Sanchez-Azqueta, A.; Herguedas, B.; Martinez-Julvez, M.; Medina, M. Role of specific residues in coenzyme binding, charge-transfer complex formation, and catalysis in Anabaena ferredoxin NADP+-reductase (2010), Biochim. Biophys. Acta, 1797, 1638-1646.
[Lei 2010] Lei, C.; Rider, S.D.; Wang, C.; Zhang, H.; Tan, X.; Zhu, G. The apicomplexan Cryptosporidium parvum possesses a single mitochondrial-type ferredoxin and ferredoxin:NADP+ reductase system (2010), Protein Sci., 19, 2073-2084.
[Takeda 2010] Takeda, K.; Sato, J.; Goto, K.; Fujita, T.; Watanabe, T.; Abo, M.; Yoshimura, E.; Nakagawa, J.; Abe, A.; Kawasaki, S.; Niimura, Y. Escherichia coli ferredoxin-NADP+ reductase and oxygen-insensitive nitroreductase are capable of functioning as ferric reductase and of driving the Fenton reaction (2010), Biometals, 23, 727-737.
[Bowsher 2011] Bowsher, C.G.; Eyres, L.M.; Gummadova, J.O.; Hothi, P.; McLean, K.J.; Munro, A.W.; Scrutton, N.S.; Hanke, G.T.; Sakakibara, Y.; Hase, T. Identification of N-terminal regions of wheat leaf ferredoxin NADP+ oxidoreductase important for interactions with ferredoxin (2011), Biochemistry, 50, 1778-1787.
[Musumeci 2011] Musumeci, M.A.; Botti, H.; Buschiazzo, A.; Ceccarelli, E.A. Swapping FAD binding motifs between plastidic and bacterial ferredoxin-NADP(H) reductases (2011), Biochemistry, 50, 2111-2122.
[Tondo 2011] Tondo, M.L.; Musumeci, M.A.; Delprato, M.L.; Ceccarelli, E.A.; Orellano, E.G. Structural-functional characterization and physiological significance of ferredoxin-NADP reductase from Xanthomonas axonopodis pv. citri (2011), PLoS ONE, 6, e27124.
[Bortolotti 2014] Bortolotti, A.; Sanchez-Azqueta, A.; Maya, C.M.; Velazquez-Campoy, A.; Hermoso, J.A.; Medina, M.; Cortez, N. The C-terminal extension of bacterial flavodoxin-reductases: involvement in the hydride transfer mechanism from the coenzyme (2014), Biochim. Biophys. Acta, 1837, 33-43.
[Valle 2015] Valle, L.; Abatedaga, I.; Vieyra, F.E.; Bortolotti, A.; Cortez, N.; Borsarelli, C.D. Enhancement of photophysical and photosensitizing properties of flavin adenine dinucleotide by mutagenesis of the C-terminal extension of a bacterial flavodoxin reductase (2015), Chemphyschem, 16, 872-883 .
[Demmer 2015] Demmer, J.K.; Huang, H.; Wang, S.; Demmer, U.; Thauer, R.K.; Ermler, U. Insights into flavin-based electron bifurcation via the NADH-dependent reduced ferredoxin NADP oxidoreductase structure (2015), J. Biol. Chem., 290, 21985-21995 .
[Szczepaniak 2013] Szczepaniak, K.; Worch, R.; Grzyb, J. Ferredoxin NADP+ oxidoreductase in junction with CdSe/ZnS quantum dots Characteristics of an enzymatically active nanohybrid (2013), J. Phys. Condens. Matter, 25, 194162 .
[Seo 2015b] Seo, D.; Naito, H.; Nishimura, E.; Sakurai, T. Replacement of Tyr50 stacked on the si-face of the isoalloxazine ring of the flavin adenine dinucleotide prosthetic group modulates Bacillus subtilis ferredoxin-NADP+ oxidoreductase activity toward NADPH (2015), Photosynth. Res., 125, 321-328 .
[Kinoshita 2015] Kinoshita, M.; Kim, J.Y.; Kume, S.; Sakakibara, Y.; Sugiki, T.; Kojima, C.; Kurisu, G.; Ikegami, T.; Hase, T.; Kimata-Ariga, Y.; Lee, Y.H. Physicochemical nature of interfaces controlling ferredoxin NADP+ reductase activity through its interprotein interactions with ferredoxin (2015), Biochim. Biophys. Acta, 1847, 1200-1211 .
[Vorphal 2017] Vorphal, M.A.; Bruna, C.; Wandersleben, T.; Dagnino-Leone, J.; Lobos-Gonzalez, F.; Uribe, E.; Martinez-Oyanedel, J.; Bunster, M. Molecular and functional characterization of ferredoxin NADP(H) oxidoreductase from Gracilaria chilensis and its complex with ferredoxin (2017), Biol. Res., 50, 39 .
[Martinez-Julvez 2018] Martinez-Julvez, M.; Goñi, G.; Perez-Amigot, D.; Laplaza, R.; Ionescu, I.; Petrocelli, S.; Tondo, M.; Sancho, J.; Orellano, E.; Medina, M. Identification of inhibitors targeting ferredoxin-NADP+ reductase from the Xanthomonas citri subsp. citri phytopathogenic bacteria (2018), Molecules, 23, E19 .
[Seo 2018] Seo, D.; Asano, T. C-terminal residues of ferredoxin-NAD(P)+ reductase from Chlorobaculum tepidum are responsible for reaction dynamics in the hydride transfer and redox equilibria with NADP+/NADPH (2018), Photosynth. Res., 136, 275-290 .
[Koskela 2018] Koskela, M.M.; Dahlstroem, K.M.; Goni, G.; Lehtimaeki, N.; Nurmi, M.; Velazquez-Campoy, A.; Hanke, G.; Boelter, B.; Salminen, T.A.; Medina, M.; Mulo, P. Arabidopsis FNRL protein is an NADPH-dependent chloroplast oxidoreductase resembling bacterial ferredoxin-NADP+ reductases (2018), Physiol. Plant., 162, 177-190 .
[Terauchi 2009] Terauchi, A.M.; Lu, S.-F.; Zaffagnini, M.; Tappa, S.; Hirasawa, M.; Tripathy, J.N.; Knaff, D.B.; Farmer, P.J.; Lemaire, S.D.; Hase, T.; Merchant, S.S. Pattern of expression and substrate specificity of chloroplast ferredoxins from Chlamydomonas reinhardtii (2009), J. Biol. Chem., 284, 25867-25878 .
[Perez-Amigot 2019] Perez-Amigot, D.; Taleb, V.; Boneta, S.; Anoz-Carbonell, E.; Sebastian, M.; Velazquez-Campoy, A.; Polo, V.; Martinez-Julvez, M.; Medina, M. Towards the competent conformation for catalysis in the ferredoxin-NADP+ reductase from the Brucella ovis pathogen (2019), Biochim. Biophys. Acta, 1860, 148058.